heptaketide pyrone (cpd22995) in ModelSEED biochemistry

formula C14H11O6, charge -1, mass 276.0; SMILES Cc1cc(O)cc(O)c1C(=O)Cc1cc(=O)cc([O-])o1; InChIKey ZLKCYSNVUFDQDR-UHFFFAOYSA-M

MetaCyc CPD-11554

Formed in:
- 6 H+ + 7 Malonyl-CoA => H2O + 7 CoA + 7 CO2 + heptaketide pyrone (rxn21088, EC 2.3.1.-)
Consumed in:
- heptaketide pyrone => H+ + heptaketide pyrone intermediate (rxn21085)